Direct and indirect pathways of Basal Ganglia in initiating motor activity
Potential Role of Caffeine in the Treatment of Parkinson’s Disease. Mohsin H.K. Roshan, et al. Open Neurol J. 2016;10:42-58. PMC4962431, F1

Direct and indirect pathways of Basal Ganglia in initiating motor activity. In the direct pathway, cerebral cortical input to the striatum causes activation of inhibitory neurons in the striatum which then causes an increased inhibitory output to the globus pallidus internal [GPi]. There is a decreased inhibitory output from GPi to ventral anterior [VA] and ventral lateral [VL] nuclei of the thalamus which then projects via excitatory pathways into the premotor cortex. The direct pathway is involved in regulating tonic excitation in the premotor cortex which is an area involved in planning and initiating movement. The indirect pathway is inhibitory to movement when excitatory projection from cerebral cortex facilitates inhibitory projection neurons in globus pallidus external [GPe]. These then inhibit tonic inhibitory output neurons which decreases tonic inhibition of subthalamic nucleus [STN] resulting in increased excitatory output to GPi. Excitatory input to GPi increases inhibitory output from GPi to thalamus which then decreases excitatory feedback to cerebral cortex leading to inhibition of motor activity. Dopamine promotes action of direct pathway while suppressing the activity of indirect pathway.
